Activation, translocation and oligomerization of BAX
Signed pathway graph from Reactome. Organism: Homo sapiens.

BAX is released or formed from tBID bound to inactive BAX
BAX activates or gives rise to (+) BAX
Activated BAX is a complex of BAX
tBID bound to inactive BAX is a complex of BID, BAX
BID is released or formed from tBID bound to inactive BAX

Genes (2): BAX, BID